FOLic acid synthesis (FOL1, UniProt P53848)

Organism: Saccharomyces cerevisiae S288C
EC: 4.1.2.25; 2.7.6.3; 2.5.1.15

Function:
Catalyzes three sequential steps of tetrahydrofolate biosynthesis.

Reactions catalysed:
7,8-Dihydroneopterin => Glycolaldehyde + 6-hydroxymethyl-7,8-dihydropterin
6-hydroxymethyl-7,8-dihydropterin + Adenosine triphosphate => Adenosine monophosphate + Hydrogen Ion +  6-hydroxymethyl-7,8-dihydropterin diphosphate
 6-hydroxymethyl-7,8-dihydropterin diphosphate + p-Aminobenzoic acid => Pyrophosphate + 7,8-Dihydropteroic acid